D-cystine (cpd26214) in ModelSEED biochemistry

formula C6H12N2O4S2, charge 0, mass 240.0; SMILES [NH3+][C@H](CSSC[C@@H]([NH3+])C(=O)[O-])C(=O)[O-]; InChIKey LEVWYRKDKASIDU-QWWZWVQMSA-N

Synonyms: (2S,2'S)-3,3'-disulfanediylbis(2-ammoniopropanoate); (2S,2'S)-3,3'-dithiobis(2-ammoniopropanoate)

MetaCyc CPD0-1564; ChEBI 145813

Formed in:
- H2O [inside] + ATP [inside] + D-cystine [outside] => ADP [inside] + Phosphate [inside] + H+ [inside] + D-cystine [inside] (rxn42774)
- D-cystine [inside] <=> D-cystine [outside] (rxn44550)
- H+ [outside] + D-cystine [outside] <=> H+ [inside] + D-cystine [inside] (rxn44648)
- 2 D-Cysteine => 2 GSH + D-cystine (rxn48284)
Consumed in:
- D-cystine + Red-Thioredoxin <=> 2 D-Cysteine + Ox-Thioredoxin (rxn44631)